Pathway figure: Working model of the glycine-auxotrophic clinical S. epidermidis SCV isolate in the persistence of biofilm-related catheter infections
Paper: Extracellular DNA released by glycine-auxotrophic Staphylococcus epidermidis small colony variant facilitates catheter-related infections. Junlan Liu, et al. Commun Biol. 2021;4:904. PMC8298460, F8

Caption: Under the exposure of antibiotics, SCV subpopulations emerge rapidly, accompanied by genomic variation and consequent metabolic dysfunction. Frameshift of AGXT1 in SCV potentially results in a defective glycine biosynthetic pathway, which leads to slow cell-wall building rate and consequent growth arrest. Overflowed pyruvic acid and acetyl-CoA lead SCV to generate and release a higher level of acetic acid, which triggers cell autolysis of SCV cells but protects NC cells against lysis by upregulating cidA expression of SCV and lrgA expression of NC, thereby allowing SCV to far more quickly autolyze. Rapid autolysis of SCV leads to the leakage of intracellular contents such as DNA and enhances biofilm formation, which renders the whole population recalcitrant toward both host immune system and antimicrobial agents and more importantly, facilitates persistent infection.
